A drug

[Properties]
Source: Strychnos nux-vomica
Component: Strychnine, Brucine, Vomicine, Loganin

[Efficacy]
Gastric secretion accelerator

Name of this drug: Nux vomica extract (JP19)
KEGG drug D06873

[Classification]
Therapeutic category of drugs in Japan > 2  Agents affecting individual organs > 23  Digestive organ agents > 233  Stomachics and digestives > 2333  Bitter agents
Therapeutic category of drugs in Japan > 2  Agents affecting individual organs > 23  Digestive organ agents > 233  Stomachics and digestives > 2337  Alkaloids
Classification of Japanese OTC drugs > Agents for digestive organs > 11 Stomachics
Risk category of Japanese OTC drugs > Second-class OTC drugs > Crude drugs > Nux vomica
Risk category of Japanese OTC drugs > Third-class OTC drugs > Crude drugs > Nux vomica
Crude drugs > Dicot plants: asterids > Loganiaceae (logania family)
Drugs listed in the Japanese Pharmacopoeia > Crude drugs

[Comment]
Loganiaceae (logania family) Nux vomica seed
Major component: Strychnine
Therapeutic category: 2333 2337

[Cross-references]
PubChem: 47208523
